# MYLK
Type: protein
Organism: Homo sapiens
Identifier: Q15746
Protein name: Myosin light chain kinase, smooth muscle

Curated causal relations that act on it:
1. ROCK1 (Rho-associated protein kinase 1) up-regulates MYLK by binding.
  Evidence (PMID 11283607; Homo sapiens): Rock proteins are known to regulate mlc-phosphorylation, and apoptotic cells exhibit a gradual increase in levels of phosphorylated mlc concomitant with rock i cleavage.
2. ABL1 (Tyrosine-protein kinase ABL1) up-regulates MYLK by phosphorylation at Tyr846 (DGGGSDRyGSLRPGW), Tyr464 (QEGSIEVyEDAGSHY), Tyr231 (NQDDVGVyTCLVVNG), Tyr556 (LNGQPIQyARSTCEA).
  Evidence (PMID 20861316; Homo sapiens, lung): Nonmuscle myosin light chain kinase (nmmlck), a multi-functional cytoskeletal protein critical to vascular homeostasis, is highly regulated by tyrosine phosphorylation. We identified multiple novel c-abl-mediated nmmlck phosphorylation sites by mass spectroscopy analysis (including y231, y464, y556, y846) and examined their influence on nmmlck function and human lung endothelial cell (ec) barrier regulation. Tyrosine phosphorylation of nmmlck increased kinase activity
  Evidence (PMID 20861316; Homo sapiens, lung): We identified multiple novel c-abl-mediated nmmlck phosphorylation sites by mass spectroscopy analysis (including y231, y464, y556, y846) and examined their influence on nmmlck function and human lung endothelial cell (ec) barrier regulation. Tyrosine phosphorylation of nmmlck increased kinase activity
3. MAPK1 (Mitogen-activated protein kinase 1) up-regulates the activity of MYLK by phosphorylation.
  Evidence (PMID 24116218; Homo sapiens): Inhibition of ERK2 impaired phosphorylation of MLCK and insulin stimulated glucose uptake. These findings suggest that ERK2 activates MLCK which then mediates the phosphorylation of RLC of MyoIIA.
4. SRC (Proto-oncogene tyrosine-protein kinase Src) up-regulates MYLK by phosphorylation at Tyr464 (QEGSIEVyEDAGSHY), Tyr471 (YEDAGSHyLCLLKAR).
  Evidence (PMID 11113114; Homo sapiens): Ec mlck-1 is phosphorylated by p60(src) on tyr(464) and tyr(471), resulting in a 2- to 3-fold increase in ec mlck-1 enzymatic activity.
  Evidence (PMID 12408982; Homo sapiens): Ec mlck-1 is phosphorylated by p60(src) on tyr(464) and tyr(471), resulting in a 2- to 3-fold increase in ec mlck-1 enzymatic activity.
5. HOXA10 (Homeobox protein Hox-A10) increases the expression of MYLK by transcriptional regulation.
  Evidence (PMID 15886193; Rattus norvegicus, A10 cell): Results from these experiments demonstrated that in 10T1/2 cells Hoxa10-1 increased the activity of the telokin promoter 3-fold without affecting the activity of the other promoters analyzed (Fig. 2A). Similar results were also observed in A10 SMC (data not shown). In contrast, Hoxb8 significantly repressed the activity of the telokin, smooth muscle α-actin, and SM22α promoters by 70, 50, and 70%, respectively
6. wortmannin (chemical) down-regulates MYLK by chemical inhibition.
  Evidence (Other; Homo sapiens; Selleck)
7. CAMK2G (Calcium/calmodulin-dependent protein kinase type II subunit gamma) down-regulates the activity of MYLK by phosphorylation at Ser1760 (RAIGRLSsMAMISGL).
  Evidence (PMID 2160950): Phosphorylation of MLC kinase by CaM protein kinase II increased the dissociation constant of MLC kinase for calmodulin about 10 times without changing the Vmax. The location of the phosphorylation sites was identified by isolating and sequencing the tryptic phosphopeptides of MLC kinase. The preferred site was identified as serine 512 and the second site as serine 525. These sites are the same as the sites phosphorylated by cAMP-dependent protein kinase.
8. PAK (protein family: PAK1, PAK2) down-regulates the activity of MYLK by phosphorylation.
  Evidence (PMID 10748018; in vitro; inferred from 70% family members): PAK2 can directly phosphorylate MLCK, inhibiting its activity and limiting the development of isometric tension. PAK2 catalyzes MLCK phosphorylation on serine residues 439 and 991.
9. PAK1 (Serine/threonine-protein kinase PAK 1) down-regulates the activity of MYLK by phosphorylation.
  Evidence (PMID 10092231; Homo sapiens, HeLa cell): P21-activated kinase 1 (PAK1) phosphorylates MLCK, resulting in decreased MLCK activity.
10. PAK2 (Serine/threonine-protein kinase PAK 2) down-regulates the activity of MYLK by phosphorylation at Ser1760 (RAIGRLSsMAMISGL), Ser1208 (MKSRRPKsSLPPVLG).
  Evidence (PMID 10748018; in vitro): PAK2 can directly phosphorylate MLCK, inhibiting its activity and limiting the development of isometric tension. PAK2 catalyzes MLCK phosphorylation on serine residues 439 and 991.
11. FOXQ1 (Forkhead box protein Q1) represses the expression of MYLK by transcriptional regulation.
  Evidence (PMID 10896677; Rattus norvegicus, A10 cell): Results from this analysis revealed that the inhibitory activity of HFH-1 was contained within the forkhead DNA-binding domain. Truncated HFH-1 proteins that lack the entire forkhead domain were unable to repress telokin promoter activity, in contrast expression of the forkhead domain alone was able to repress promoter activity
12. HOXB8 (Homeobox protein Hox-B8) represses the expression of MYLK by transcriptional regulation.
  Evidence (PMID 15886193; Rattus norvegicus, A10 cell): Results from these experiments demonstrated that in 10T1/2 cells Hoxa10-1 increased the activity of the telokin promoter 3-fold without affecting the activity of the other promoters analyzed (Fig. 2A). Similar results were also observed in A10 SMC (data not shown). In contrast, Hoxb8 significantly repressed the activity of the telokin, smooth muscle α-actin, and SM22α promoters by 70, 50, and 70%, respectively